# TGF-beta-3 complex
Organism: Homo sapiens
Complex Portal accession: CPX-606
Also called: TGFB3 complex; TGFB3 homodimer; TGF-beta-3 homodimer; Transforming growth factor beta-3
Assembly: Homodimer

Cytokine complex that plays an important role in embryogenesis, tissue development, cell proliferation, differentiation and maturation, immune regulation and carcinogenesis. Binding to form its receptor complex (CPX-2544) results in the phosphorylation of TGFBR1 on Thr-185 and Thr-186 by the constitutively active TGFBR2. Activated TGFBR1 phosphorylates SMAD2 (Q15796) which dissociates from the receptor and activates the canonical SMAD-dependent TGF-beta signaling cascade.

Properties: The 412 amino acid precursor protein is post-translationally cleaved yielding a 112 C-terminal residue protein which forms a 25 kDa homodimer. Buried surface: 1250 A2.

Gene Ontology: transforming growth factor beta complex (GO:0099126); transforming growth factor beta receptor binding (GO:0005160); transforming growth factor beta receptor signaling pathway (GO:0007179); extracellular matrix (GO:0031012); extracellular matrix structural constituent (GO:0005201)

Components:
1. TGFB3 processed chain (Transforming growth factor beta-3 proprotein, UniProt P10600-PRO_0000033797), 2 copies

Disease: Cancer [MONDO:0004992]: a malignant neoplasm in which new abnormal tissue grow by excessive cellular division and proliferation more rapidly than normal and continues to grow after the stimuli that initiated the new growth cease. TGFbeta acts as tumor suppressor in normal epithelium inhibiting cell proliferation and induces apoptosis. In later stages of tumor progression TGF-beta signaling has pro-oncogenic function.; Loeys-Dietz syndrome [MONDO:0018954]: autosomal dominant syndrome characterized by the association of aortic aneurysms, hypertelorism (widely spaced eyes), cleft palate and/or bifid uvula and generalized arterial tortuosity. Other findings include craniosynostosis, exotropy, micrognathia and retrognathia, structural brain abnormalities, intellectual deficit, congenital heart disease, translucent skin, joint hyperlaxity and aneurysm with dissection throughout the arterial tree.; Arrhythmogenic right ventricular cardiomyopathy/dysplasia (ARVC/D): a heart muscle disease that consists in progressive dystrophy of primarily the right ventricular myocardium with fibro-fatty replacement and ventricular dilation, and that is clinically characterized by ventricular arrhythmias and progressive right ventricular or biventricular failure. ARCVD is a major cause of sudden death in the young and among athletes.
PDB structures: 1tgj
Evidence: physical interaction evidence used in manual assertion (ECO:0000353); wwpdb:1tgk
References: PMID 22943793, PMID 8819159, PMID 19073914, PMID 11850637, PMID 18243111, PMID 1333888